acyltransferase
KEGG ortholog K25892
Symbol: aceI

## Pathways
- Exopolysaccharide biosynthesis (map00543)
